pentose phosphate pathway (oxidative branch)

Organism: Mus musculus
Source: MouseCyc (gene list; steps from MetaCyc)

Steps:
1. D-glucopyranose 6-phosphate + NADP+ => 6-phospho D-glucono-1,5-lactone + NADPH + H+ (EC 1.1.1.49; GLU6PDEHYDROG-RXN)
2. 6-phospho D-glucono-1,5-lactone + H2O => H+ + D-gluconate 6-phosphate (EC 3.1.1.31; 6PGLUCONOLACT-RXN)
3. D-gluconate 6-phosphate + NADP+ => D-ribulose 5-phosphate + CO2 + NADPH (EC 1.1.1.44; RXN-9952)

Genes (5): H6pd, Pgls, Pgd, G6pd2, G6pdx

Identifier: OXIDATIVEPENT-PWY
Pathway class: Pentose Phosphate Pathways
Part of: pentose phosphate pathway
Linked pathways: D-ribulose 5-phosphate -> pentose phosphate pathway (non-oxidative branch) I; D-gluconate 6-phosphate -> Entner-Doudoroff shunt
Expected taxonomic range: Eukaryota; Bacteria
